Curated chemical-gene interactions, Comparative Toxicogenomics Database
Organism: Schistosoma bovis

The compound results in decreased activity of protein:
- ACHE (PMID 15811534)

Compound: Physostigmine (MeSH D010830)
